Compound: Ajugalactone
KEGG compound C08810

## Properties
  Formula: C29H40O8
  Exact mass: 516.2723
  Mol weight: 516.62

## Classification
  Lipids > ST  Sterol lipids > ST01 Sterols > ST0104 Stigmasterols and C24-ethyl derivatives
  Phytochemical compounds > Terpenoids > Steroids > Stigmastane

## Cross-references
  CAS: 42975-12-2
  PubChem: 11003
  LIPIDMAPS: LMST01040152
  KNApSAcK: C00003642
  NIKKAJI: J17.007K
